GMPR2 (Homo sapiens): relations recorded in KEGG
These relations were computed from reaction records, so a cited paper may support only one of the underlying steps.

GMPR2 catalyses a step that precedes the step catalysed by AGXT; AMT; AOC2; AOC3; ASNS; ASPG; BCAT2; CPS1; CTPS1 [PMID 8188226, 12009299]; DAO; DLD; FTCD; GLDC; GLS; GLUD2; GLUL [PMID 218932, 8188226, 12009299, 16267323, 16359702, 18005987]; GNPDA2; HAL; HMBS; IL4I1; MAOA; MAOB; NADSYN1; NOS3; SHMT1.
GMPR2 catalyses a step that precedes the step catalysed by TAT; UPB1.